Pathway figure: Tenofovir handling by proximal tubular cells and potential molecular mechanisms and clinical consequences of tenofovir nephrotoxicity
Paper: Tenofovir Nephrotoxicity: 2011 Update. Beatriz Fernandez-Fernandez, et al. AIDS Res Treat. 2011;2011:354908. PMC3119412, F2

Caption: Tenofovir handling by proximal tubular cells and potential molecular mechanisms and clinical consequences of tenofovir nephrotoxicity. (a) Tenofovir secretion by proximal tubular cells: 20 to 30% of tenofovir is excreted unchanged in the urine through active secretion by proximal tubular cells. OAT1 is the main transporter taking tenofovir into the proximal tubular cell, although OAT3 also collaborates. Once inside this mitochondria-rich cell type, tenofovir must be extruded into the tubular lumen by MRP-2 and MRP-4. Blocking tenofovir uptake by OAT1 may protect tubular cells by keeping intracellular tenofovir level low. Thus, probenecid is routinely used to prevent cidofovir nephrotoxicity since cidofovir is also transported into tubular cells by OAT1. There is less experience preventing tenofovir nephrotoxicity. A decreased GFR will increase plasma tenofovir levels and proximal tubular cell uptake through OAT1. Blocking tenofovir extrusion by MRP-2 and MRP-4 by pharmacological interference may also boost tenofovir nephrotoxicity. OAT: organic acid transporter; MRP: multidrug resistance protein. (b) Potential molecular mechanisms of tenofovir toxicity towards proximal tubular cells. Proximal tubular cells are uniquely susceptible to tenofovir toxicity because they gave a complement of transporters that increase intracellular concentrations of the drug, and they are rich in mitochondria. Tenofovir and other acyclic nucleotides decrease mtDNA content by inhibiting mitochondrial DNA polymerase γ (POLG). This has been related to structural mitochondrial abnormalities, some of them visible even by optical microscopy in cases of tenofovir nephrotoxicity, that include mitochondrial depletion, and wide changes in mitochondria size and shape, with clumping, loss, and disorientation of cristae. In addition, mitochondrial injury may lead to apoptosis. Although tenofovir has not been studied, cidofovir is known to induce proximal tubular cell apoptosis by leading to caspase activation []. The mitochondrial pathway of apoptosis includes the release of mitochondrial proteins to the cytosol including cytochrome c (CytC), which is required for caspase 9 activation in the apoptosome Smac/Diablo, inhibitor of apoptosis proteins (IAPs), and apoptosis-inducing factor (AIF) that, among other actions, causes DNA injury. These are potential mediators of tenofovir-induced tubular cell injury that deserve further study. (c) Analytical and clinical consequences of tenofovir proximal tubular cell toxicity. Injured proximal tubular cells fail to perform their functions. These include reabsorbing low-molecular-weight proteins (such as vitamin D-binding protein (DBP) and β2-microglobulin) through the megalin-cubilin system (MCS), glucose through the sodium/glucose cotransporter 2 (SGLT2), aminoacids, phosphate and uric acid, secreting H+ and synthesizing calcitriol by the action of mitochondrial 1α-hydroxylase on 25(OH) vitamin D reabsorbed from the tubular lumenAs more immediate consequences we may observe a variable mixture of low-molecular weight proteinuria, glycosuria, aminoaciduria, hypophosphatemia, hypouricemia, renal tubular acidosis, and vitamin D insufficiency and even osteomalacia as a consequence both of insufficient calcitriol synthesis and urinary losses of 25(OH) vitamin D. Persistent tubular injury may promote tubular cell loss and eventual decreased glomerular filtration and renal failure.
